Organism: Homo sapiens
Source: HGNC, mainclass

Members (4):
- BDNF, NGF, NTF3, NTF4

Category: Neurotrophins